Inactivation of CSF3 (G-CSF) signaling

Organism: Homo sapiens
Source: Reactome R-HSA-9705462

Signaling by CSF3 causes its own inactivation, thereby preventing overproliferation of neutrophils (reviewed in Beekman and Touw 2010, Palande et al. 2013). Activated CSF3R recruits and activates JAK2, which phosphorylates STAT1, STAT3, and STAT5. The phosphorylated STATs transit to the nucleus and enhance the expression of SOCS1 and SOCS3, inhibitors of CSF3R signaling (inferred from mouse homologs). SOCS3, the principle negative regulator, binds the phosphorylated C-terminal region of CSF3R (Hörtner et al. 2002, van de Geijn et al. 2004, and inferred from mouse homologs) and acts in two ways: direct inhibition of the phosphorylation activity of JAK2 (van de Geijn et al. 2004) and promotion of endocytosis (Ward et al. 1999, Aarts et al. 2004, Irandoust et al. 2007) and ubiquitination (Irandoust et al. 2007, Wölfler et al. 2009) of CSF3R.
PMID: 14512302, 17363902, 12133942, 9885206, 19453968, 23276911, 20237318, 15107455

Parent pathway: Signaling by CSF3 (G-CSF)

Steps in order:

Step 1: p-Y-STAT1,3,5 dimer binds SOCS1 gene
Equation: p-Y-STAT1,3,5 dimer + SOCS1 gene -> p-Y-STAT1,3,5 dimer:SOCS1 gene
Compartment: nucleoplasm
STAT1 dimers, STAT3 dimers, or STAT5 dimers are believed to bind the promoter of the SOCS1 gene (inferred from mouse homologs).
Where:
  p-Y-STAT1,3,5 dimer = any of 2xp-Y-STAT1, 2x(p-Y705-STAT3), p-STAT5 dimer
  2xp-Y-STAT1 = complex of 2 p-Y701-STAT1(2-750)
  p-Y701-STAT1(2-750): with O4'-phospho-L-tyrosine at 701
  2x(p-Y705-STAT3) = complex of 2 p-Y705-STAT3(1-770)
  p-Y705-STAT3(1-770): with O4'-phospho-L-tyrosine at 705
  p-STAT5 dimer = complex of 2 p-STAT5
  p-STAT5 = any of p-Y694-STAT5A, p-Y699-STAT5B
  p-Y694-STAT5A: with O4'-phospho-L-tyrosine at 694
  p-Y699-STAT5B: with O4'-phospho-L-tyrosine at 699
  p-Y-STAT1,3,5 dimer:SOCS1 gene = complex of p-Y-STAT1,3,5 dimer, SOCS1 gene
Follows, from another pathway: p-Y-STAT1,3,5 dimer translocates from the cytosol to the nucleoplasm (in Signaling by CSF3 (G-CSF))
Next: step 2

Step 2: p-Y-STAT1,3,5 dimer enhances expression of SOCS1
Equation: SOCS1 gene [nucleoplasm] -> SOCS1 [cytosol]
Positive regulators: p-Y-STAT1,3,5 dimer:SOCS1 gene [nucleoplasm]
The SOCS1 gene is transcribed to yield mRNA and the mRNA is translated to yield SOCS1 protein (inferred from mouse homologs). Transcription of the SOCS1 gene is enhanced by STAT1, STAT3, and STAT5 (inferred from mouse homologs).
Next: step 5

Step 3: p-Y-STAT1,3,5 dimer binds SOCS3 gene
Equation: p-Y-STAT1,3,5 dimer + SOCS3 gene -> p-Y-STAT1,3,5 dimer:SOCS3 gene
Compartment: nucleoplasm
STAT1, STAT3, or STAT5 dimers bind the 5' region of the SOCS3 gene (inferred from mouse homologs)
Where:
  p-Y-STAT1,3,5 dimer:SOCS3 gene = complex of p-Y-STAT1,3,5 dimer, SOCS3 gene
Follows, from another pathway: p-Y-STAT1,3,5 dimer translocates from the cytosol to the nucleoplasm (in Signaling by CSF3 (G-CSF))
Next: step 4

Step 4: p-Y-STAT1,3,5 dimer enhances expression of SOCS3
Equation: SOCS3 gene [nucleoplasm] -> SOCS3 [cytosol]
Positive regulators: p-Y-STAT1,3,5 dimer:SOCS3 gene [nucleoplasm]
The SOCS3 gene is transcribed to yield mRNA and the mRNA is translated to yield SOCS3 protein. STAT1 dimers, STAT3 dimers, and STAT5 dimers bound to the promoter of the SOCS3 gene activate transcription of SOCS3 (inferred from mouse homologs).
Next: step 5

Step 5: SOCS1,3 binds p-4Y-CSF3R:CSF3 dimer:LYN:p-Y-JAK1:p-JAK2:p-SYK:p-HCK:p-TYK2
Equation: CSF3 dimer:2xp-4Y-CSF3R:LYN:p-Y-JAK1:p-JAK2:p-Y-SYK:p-HCK:p-TYK2 [plasma membrane] + 2 SOCS-1 and SOCS-3 [cytosol] -> SOCS1,3:p-4Y-CSF3R:CSF3dimer:LYN:p-Y-JAK1:p-JAK2:p-SYK:p-HCK:p-TYK2 [plasma membrane]
SOCS3 (Hortner et al. 2002) or SOCS1 binds phosphotyrosine-729 (phosphotyrosine-727 of isoform 1) of CSF3R. SOCS3 also interacts with phosphotyrosine-1007 of JAK2 (Sasaki et al. 1999). SOCS1 and especially SOCS3 inhibit the phosphorylation activity of JAK2 (van de Geijn et al. 2004).
Where:
  CSF3 dimer:2xp-4Y-CSF3R:LYN:p-Y-JAK1:p-JAK2:p-Y-SYK:p-HCK:p-TYK2 = complex of CSF3 dimer:2xp-4Y-CSF3R:LYN:p-Y-JAK1, p-JAK2, p-HCK, p-Y-SYK, p-TYK2 {phosphorylated residue}
  CSF3 dimer:2xp-4Y-CSF3R:LYN:p-Y-JAK1 = complex of p-4Y-CSF3R:LYN:p-Y-JAK1, CSF3 dimer:p-4Y-CSF3R:LYN:p-Y-JAK1
  p-4Y-CSF3R:LYN:p-Y-JAK1 = complex of p-JAK1 {O4'-phospho-L-tyrosine}, p-4Y-CSF3R, MyrG2-PalmC3-LYN
  p-4Y-CSF3R: with O4'-phospho-L-tyrosine at 727, O4'-phospho-L-tyrosine at 752, O4'-phospho-L-tyrosine at 767, O4'-phospho-L-tyrosine at 787
  MyrG2-PalmC3-LYN: with N-myristoylglycine at 2, S-palmitoyl-L-cysteine at 3
  CSF3 dimer:p-4Y-CSF3R:LYN:p-Y-JAK1 = complex of CSF3 dimer, p-4Y-CSF3R:LYN:p-Y-JAK1
  CSF3 dimer = complex of 2 CSF3
  p-JAK2: with phosphorylated residue
  p-HCK: with phosphorylated residue
  p-Y-SYK: with O4'-phospho-L-tyrosine
  SOCS-1 and SOCS-3 = any of SOCS1, SOCS3
  SOCS1,3:p-4Y-CSF3R:CSF3dimer:LYN:p-Y-JAK1:p-JAK2:p-SYK:p-HCK:p-TYK2 = complex of CSF3 dimer:2xp-4Y-CSF3R:LYN:p-Y-JAK1:p-JAK2:p-Y-SYK:p-HCK:p-TYK2, 2 SOCS-1 and SOCS-3
PMID: 12133942, 15107455
Next: step 6

Step 6: SOCS1,3:p-4Y-CSF3R:CSF3 dimer:LYN:p-Y-JAK1:p-JAK2:p-SYK:p-HCK:p-TYK2 is endocytosed
Equation: SOCS1,3:p-4Y-CSF3R:CSF3dimer:LYN:p-Y-JAK1:p-JAK2:p-SYK:p-HCK:p-TYK2 [plasma membrane] -> SOCS1,3:p-4Y-CSF3R:CSF3 dimer:LYN:p-Y-JAK1:p-JAK2:p-SYK:p-HCK:p-TYK2 [endocytic vesicle membrane]
After binding CSF3 (G-CSF), the CSF3 receptor CSF3R is internalized into endosomes (Aarts et al. 2004). Only a minor portion of CSF3R is located at the plasma membrane. Most CSF3R is located internally in the Golgi, endosomes, and lysosomes (Aarts et al. 2004). Endocytosis depends on a dileucine motif in the C-terminal region of CSF3R (inferred from mouse homologs).
Where:
  SOCS1,3:p-4Y-CSF3R:CSF3 dimer:LYN:p-Y-JAK1:p-JAK2:p-SYK:p-HCK:p-TYK2 = complex of CSF3 dimer:2xp-4Y-CSF3R:LYN:p-Y-JAK1:p-JAK2:p-Y-SYK:p-HCK:p-TYK2, 2 SOCS-1 and SOCS-3
PMID: 14512302, 17363902, 9885206
Next: step 7

Step 7: SOCS1,3:p-4Y-CSF3R:CSF3 dimer:LYN:p-Y-JAK1:p-JAK2:p-SYK:p-HCK:p-TYK2 binds CUL5, ELOB, ELOC, RNF7
Equation: 2 RNF7 [cytosol] + 2 CUL5 [cytosol] + SOCS1,3:p-4Y-CSF3R:CSF3 dimer:LYN:p-Y-JAK1:p-JAK2:p-SYK:p-HCK:p-TYK2 [endocytic vesicle membrane] + 2 ELOC [cytosol] + 2 ELOB [cytosol] -> SOCS1,3:p-4Y-CSF3R:CSF3 dimer:LYN:p-Y-JAK1:p-JAK2:p-SYK:p-HCK:p-TYK2:CUL5:ELOB:ELOC:RNF7 [endocytic vesicle membrane]
SOCS1 and SOCS3 recruit Elongin B (ELOB), Elongin C (ELOC), Cullin5 (CUL5), and RNF7 to CSF3R to form a ubiquitin E3 ligase complex (Kamura et al. 2004 and inferred from mouse homologs). SOCS3 has 100-fold higher affinity for CUL5 than SOCS1 has (inferred from mouse homologs).
Where:
  SOCS1,3:p-4Y-CSF3R:CSF3 dimer:LYN:p-Y-JAK1:p-JAK2:p-SYK:p-HCK:p-TYK2:CUL5:ELOB:ELOC:RNF7 = complex of 2 RNF7, 2 CUL5, SOCS1,3:p-4Y-CSF3R:CSF3 dimer:LYN:p-Y-JAK1:p-JAK2:p-SYK:p-HCK:p-TYK2, 2 ELOC, 2 ELOB
PMID: 15601820
Next: step 8

Step 8: SOCS1,3 ubiquitinates CSF3R in SOCS1,3:p-4Y-CSF3R:CSF3 dimer:LYN:p-Y-JAK1:p-JAK2:p-SYK:p-HCK:p-TYK2:CUL5:ELOB:ELOC:RNF7
Equation: SOCS1,3:p-4Y-CSF3R:CSF3 dimer:LYN:p-Y-JAK1:p-JAK2:p-SYK:p-HCK:p-TYK2:CUL5:ELOB:ELOC:RNF7 [endocytic vesicle membrane] + Ub:UBE2D1,2,3 [cytosol] -> 2 RNF7 [cytosol] + 2 CUL5 [cytosol] + CSF3 dimer:2xK48polyUb-K655,p-4Y-CSF3R:LYN:p-Y-JAK1:p-JAK2:p-Y-SYK:p-HCK:p-TYK2 [endocytic vesicle membrane] + 2 ELOC [cytosol] + 2 SOCS-1 and SOCS-3 [cytosol] + 2 ELOB [cytosol]
Catalysed by: SOCS1,3:p-4Y-CSF3R:CSF3 dimer:LYN:p-Y-JAK1:p-JAK2:p-SYK:p-HCK:p-TYK2:CUL5:ELOB:ELOC:RNF7 [endocytic vesicle membrane], ubiquitin protein ligase activity (EC 2.3.2.-)
A ubiquitin E3 ligase complex assembled by SOCS3 or SOCS1 polyubiquitinates a membrane proximal lysine residue of CSF3R (K632 of the mature protein which corresponds to K655 of the preprotein) (Irandoust et al. 2007, Wölfler et al. 2009).
Where:
  Ub:UBE2D1,2,3 = complex of Ub-C85-UBE2D1,2,3, ubiquitin
  Ub-C85-UBE2D1,2,3 = any of Ub-C85-UBE2D1, Ub-C85-UBE2D2, Ub-C85-UBE2D3
  Ub-C85-UBE2D1: with S-(glycyl)-L-cysteine (Cys-Gly) at 85
  Ub-C85-UBE2D2: with S-(glycyl)-L-cysteine (Cys-Gly) at 85
  Ub-C85-UBE2D3: with S-(glycyl)-L-cysteine (Cys-Gly) at 85
  ubiquitin = any of RPS27A(1-76), UBA52(1-76), UBB(1-76), UBB(77-152), UBB(153-228), UBC(1-76), UBC(77-152), UBC(153-228), UBC(229-304), UBC(305-380), UBC(381-456), UBC(457-532), UBC(533-608), UBC(609-684)
  CSF3 dimer:2xK48polyUb-K655,p-4Y-CSF3R:LYN:p-Y-JAK1:p-JAK2:p-Y-SYK:p-HCK:p-TYK2 = complex of CSF3 dimer:2xK48polyUb-K655,p-4Y-CSF3R:LYN:p-Y-JAK1, p-JAK2, p-HCK, p-Y-SYK, p-TYK2 {phosphorylated residue}
  CSF3 dimer:2xK48polyUb-K655,p-4Y-CSF3R:LYN:p-Y-JAK1 = complex of K48polyUb-K655, p-4Y-CSF3R:LYN:p-Y-JAK1, CSF3 dimer:K48polyUb-K655,p-4Y-CSF3R:LYN:p-Y-JAK1
  K48polyUb-K655, p-4Y-CSF3R:LYN:p-Y-JAK1 = complex of p-JAK1 {O4'-phospho-L-tyrosine}, K48polyUb-K655,p-4Y-CSF3R, MyrG2-PalmC3-LYN
  K48polyUb-K655,p-4Y-CSF3R: with O4'-phospho-L-tyrosine at 727, O4'-phospho-L-tyrosine at 752, O4'-phospho-L-tyrosine at 767, O4'-phospho-L-tyrosine at 787, ubiquitinylated lysine at 655
  CSF3 dimer:K48polyUb-K655,p-4Y-CSF3R:LYN:p-Y-JAK1 = complex of CSF3 dimer, K48polyUb-K655, p-4Y-CSF3R:LYN:p-Y-JAK1
PMID: 17363902, 19453968
Next: step 9

Step 9: CSF3 dimer:2xK48polyUb-K655,p-4Y-CSF3R:LYN:p-Y-JAK1:p-JAK2:p-Y-SYK:p-HCK:p-TYK2 translocates from the endocytic vesicle membrane to the lysosomal membrane
Equation: CSF3 dimer:2xK48polyUb-K655,p-4Y-CSF3R:LYN:p-Y-JAK1:p-JAK2:p-Y-SYK:p-HCK:p-TYK2 [endocytic vesicle membrane] -> CSF3 dimer:2xK48polyUb-K655,p-4Y-CSF3R:LYN:p-Y-JAK1:p-JAK2:p-Y-SYK:p-HCK:p-TYK2 [lysosomal membrane]
Polyubiquitinated CSF3R, believed to be in a complex with with CSF3 and other signaling molecules, transits from endosomes to lysosomes (Aarts et al. 2004, Irandoust et al. 2007, Wölfler et al. 2009).
PMID: 17363902, 14512302, 19453968

Members (25): CSF3, CSF3R, CUL5, ELOB, ELOC, HCK, JAK1, JAK2, LYN, RNF7, RPS27A, SOCS1, SOCS3, STAT1, STAT3, STAT5A, STAT5B, SYK, TYK2, UBA52, UBB, UBC, UBE2D1, UBE2D2, UBE2D3